SNORD12C (small nucleolar RNA, C/D box 12C)
Signalling relations curated in SPIKE. Organism: Homo sapiens.

- Interacts with: POMP [PMID 11934899]; BRD4 [PMID 15109495]; TP53 (IP) [PMID 10618715]; CITED1 [PMID 10982355]; TBP [PMID 7666533]; TAF6 [PMID 15564746]; TAF1 [PMID 15564746]; CEBPA [PMID 12692227]; KAT2B [PMID 11744716]; NAP1L1 (IP) [PMID 14966293]; TOPBP1 [PMID 11934899]; EP300 [PMID 10702269]; CEBPB [PMID 12692227]; SMN2 (IP) [PMID 10369867]; GPS2 (IP) [PMID 9372953]; GTF2B [PMID 7666533]